MNXR149066: Octanoyl-[acyl-carrier protein]:malonyl-CoA C-acyltransferase(decarboxylating, oxoacyl- and enoyl-reducing)

Reaction: NADH + (2E)-Octenoyl-[acp] = Octanoyl-ACP + NAD(+)
Not balanced or not checked.
Compounds:
- NADH (MNXM10; chebi:57945), C21H27N7O14P2, charge -2, SMILES NC(=O)C1=CN([C@@H]2O[C@H](COP(=O)([O-])OP(=O)([O-])OC[C@H]3O[C@@H](N4C=NC5=C4N=CN=C5N)[C@H](O)[C@@H]3O)[C@@H](O)[C@H]2O)C=CC1
- (2E)-Octenoyl-[acp] (MNXM728591; seedM:cpd11471)
- Octanoyl-ACP (MNXM728540; seedM:cpd11470)
- NAD(+) (MNXM8; chebi:57540), C21H26N7O14P2, charge -1, SMILES NC(=O)C1=CC=C[N+]([C@@H]2O[C@H](COP(=O)([O-])OP(=O)([O-])OC[C@H]3O[C@@H](N4C=NC5=C4N=CN=C5N)[C@H](O)[C@@H]3O)[C@@H](O)[C@H]2O)=C1
EC numbers: 1.3.1.9 (enoyl-[acyl-carrier-protein] reductase (NADH)); 2.3.1.86 (fatty-acyl-CoA synthase system)

The same reaction in each source database:
- ModelSEED rxn05325 (Octanoyl-[acyl-carrier protein]:malonyl-CoA C-acyltransferase(decarboxylating, oxoacyl- and enoyl-reducing); 2enoyl-acp reductase (c8:0); C-acyltransferase(decarboxylating, oxoacyl- and enoyl-reducing); Octanoyl-[acyl-carrier protein]:malonyl-CoA; R04958; enoyl-[acyl-carrier-protein] reductase (NADH) (n-C8:0); octanoyl-[acp]:NAD+ trans-2-oxidoreductase; trans oct-2-enoyl-[acp] reductase): NAD + Octanoyl-ACP = NADH + H+ + (2E)-Octenoyl-[acp]
- ModelSEED rxn25746 (trans oct-2-enoyl-[acp] reductase; 2enoyl-acp reductase (c8:0); C-acyltransferase(decarboxylating, oxoacyl- and enoyl-reducing); Octanoyl-[acyl-carrier protein]:malonyl-CoA; Octanoyl-[acyl-carrier protein]:malonyl-CoA C-acyltransferase(decarboxylating, oxoacyl- and enoyl-reducing); RXN-9659.d; enoyl-[acyl-carrier-protein] reductase (NADH) (n-C8:0); octanoyl-[acp]:NAD+ trans-2-oxidoreductase): NAD + Octanoyl-ACP = NADH + H+ + (2E)-Octenoyl-[acp]
